Pathway figure: Production of immune-modulatory indole derivatives by gut-associated Clostridia
Paper: Metabolic functions of the human gut microbiota: the role of metalloenzymes. Lauren J. Rajakovich, et al. Nat Prod Rep. 2018 Nov 19;36(4):593-625. PMC7771511, F6

Caption: Production of immune-modulatory indole derivatives by gut-associated Clostridia. (a) Reductive amino acid fermentation pathway involving dehydration of a 2-hydroxy-acid. (b) Homodimer interface of the dehydratase activator (2-hydroxyisocaproyl-CoA dehydratase activator, PDB accession code: 4EHT) highlighting the helix–cluster–helix motif in the ADP-bound 105o angle conformation. (c) Heterodimer interface of the dehydratase component (2-hydroxyisocaproyl-CoA dehydratase, PDB accession code: 3O3N) depicting the [4Fe–4S] clusters in each subunit and the direct substrate coordination to the a-cluster. (d) Umpolung charge reversal mechanism of 2-hydroxyacyl-CoA dehydration. (e) Proposed ATP-dependent electron transfer mechanism of dehydratase activation.
